Organism: Pseudomonas aeruginosa LESB58

## Subunits
Acetyl-coenzyme A carboxylase carboxyl transferase subunit alpha (accA, UniProt B7V7U9), 2 copies, EC 2.1.3.15. Component of the acetyl coenzyme A carboxylase (ACC) complex. First, biotin carboxylase catalyzes the carboxylation of biotin on its carrier protein (BCCP) and then the CO(2) group is transferred by the carboxyltransferase to acetyl-CoA to form malonyl-CoA.
Acetyl-coenzyme A carboxylase carboxyl transferase subunit beta (accD, UniProt A6V2W2), 2 copies, EC 2.1.3.15. Component of the acetyl coenzyme A carboxylase (ACC) complex. Biotin carboxylase (BC) catalyzes the carboxylation of biotin on its carrier protein (BCCP) and then the CO(2) group is transferred by the transcarboxylase to acetyl-CoA to form malonyl-CoA.

## Reactions catalysed
a biotinylated [BCCP dimer] + Hydrogen Ion + Phosphate + Adenosine diphosphate + Malonyl-CoA <= Water + Acetyl-CoA + Adenosine triphosphate + carboxylated-biotinylated [BCCP dimer]

Enzyme or complex: acetyl-CoA carboxyltransferase